Regulon: T-box(Tyr) regulon
Species: Bacillus pumilus SAFR-032
Database: RegPrecise 3
Biological process: Amino acid metabolism
Effector: Tyr-tRNA
Regulator family: RF00230
Regulog: T-box(Tyr) - Bacillales
Regulator type: RNA regulatory element
Size: 1 genes in 1 operons
Method: comparative genomics reconstruction; positions are relative to the first gene's start codon

Regulated operons:
- tyrS. Element: TATAAAGGTTTTGAC... at -292 (score 133.1). Genes: tyrS (BPUM_2615): Tyrosyl-tRNA synthetase (EC 6.1.1.1).
